METTL1: innate immunity interactions
Curated in InnateDB. Organism: Homo sapiens.

METTL1 interacts with WDR4 (physical association). anti tag coimmunoprecipitation, kidney cell line, PMID 15861136; affinity chromatography technology, PMID 15861136
Phosphorylation of METTL1 by AKT1 (phosphorylation reaction; AKT1 as enzyme, METTL1 as enzyme target). in-gel kinase assay, PMID 15861136